MNXR190434: 3AMP transport via diffusion (extracellular to periplasm)

Reaction: 3'-AMP (MNXM1102173) [side 1] = 3'-AMP (MNXM1102173) [side 2]
Mass and charge balanced. Transport between compartments.
Compounds:
- 3'-AMP (MNXM1102173; chebi:60880), C10H12N5O7P, charge -2, SMILES NC1=NC=NC2=C1N=CN2[C@@H]1O[C@H](CO)[C@@H](OP(=O)([O-])[O-])[C@H]1O

The same reaction in each source database:
- BiGG 3AMPtex (3AMP transport via diffusion (extracellular to periplasm)): 3  AMP C10H12N5O7P [periplasm] = 3  AMP C10H12N5O7P [extracellular]
- BiGG EX_3amp_e (3'-AMP exchange): 3  AMP C10H12N5O7P [model boundary] = 3  AMP C10H12N5O7P [extracellular]
- ModelSEED rxn07973 (3AMP transport via diffusion (extracellular to periplasm); 3AMP transport via diffusion; 3AMPtex): 3'-AMP [inside] = 3'-AMP [outside]
